Text mining of the figure suggests these Homo sapiens genes: CGAS, AMBRA1, ULK1, TBK1, IRF3

Caption: Model for the role of UV radiation in the modulation of STING-dependent IRF3 activation. Cyclic dinucleotides (3′,3′-cGAMP and c-di-GMP) released during microbial infection or 2′,3′-cGAMP produced by cGAS upon binding to cytosolic DNA following viral or microbial infection stimulate STING to mediate phosphorylation and activation of IRF3 by TBK1, which results in inflammatory and immune responses. These cyclic dinucleotides also stimulate an LKB1-AMPKα-ULK1 signaling pathway that inhibits the STING pathway. In cells exposed to UV or a UV-mimetic, high levels of DNA damage induce apoptotic signaling (mediated by caspases and calpains) that destabilize AMBRA1 and ULK1. This loss of the STING negative regulator ULK1 results in an amplified response to cytosolic DNA and cyclic dinucleotides.
Paper: UV Light Potentiates STING (Stimulator of Interferon Genes)-dependent Innate Immune Signaling through Deregulation of ULK1 (Unc51-like Kinase 1). Michael G. Kemp, et al. J Biol Chem. 2015 May 8;290(19):12184-12194. PMC4424351, F9
Pathway figure: The role of UV radiation in the modulation of STING-dependent IRF3 activation
